microRNA: mmu-miR-299a-5p
Species: Mus musculus
Database: miRTarBase
Content: experimentally tested microRNA to target interactions; genes are those of the organism named

Repressed targets with strong evidence (1):
- Atg5 (autophagy related 5): Luciferase reporter assay; PMID 27080144
